7-cyano-7-deazaguanine biosynthesis in Enterobacter sp. (strain 638)

Class: Purine metabolism

Member: 7-cyano-7-deazaguanine synthase, gene queC (Ent638_0911), UniProt A4W7B5, EC 6.3.4.20
  7-carboxy-7-carbaguanine + NH4(+) + 2 ATP => 7-cyano-7-carbaguanine + 2 AMP + 2 diphosphate + 2 H(+) [RHEA:27982]
  7-carboxy-7-carbaguanine + ATP + H(+) => 7-carboxyadenylyl-7-carbaguanine + diphosphate [RHEA:85175]
  7-carboxyadenylyl-7-carbaguanine + NH4(+) => 7-amido-7-carbaguanine + AMP + 2 H(+) [RHEA:85179]
  7-amido-7-carbaguanine + ATP => 7-iminomethyladenylyl-7-carbaguanine + diphosphate [RHEA:85183]
  7-iminomethyladenylyl-7-carbaguanine => 7-cyano-7-carbaguanine + AMP + H(+) [RHEA:85187]
  Cofactors: Zn(2+)
  Function: Catalyzes the ATP-dependent conversion of 7-carboxy-7-deazaguanine (CDG) to 7-cyano-7-deazaguanine (preQ(0)).
  Evidence for the pathway: by sequence model
